Reaction: juvenile hormone III = 12-trans-Hydroxy juvenile hormone III
Not balanced or not checked.

The same reaction in each source database:
- KEGG: Juvenile hormone III <=> 12-trans-Hydroxy juvenile hormone III
- ModelSEED: Juvenile hormone III = 12-trans-Hydroxy juvenile hormone III

Names: R08155

Source identifiers: KEGG R08155, ModelSEED rxn11541
MetaNetX MNXR150150
